A KEGG ortholog group

## Reactions catalysed
- Spermidine + Oxygen + H2O <=> 1,3-Diaminopropane + 4-Aminobutyraldehyde + Hydrogen peroxide (R01914)
- Spermidine + Acceptor + H2O <=> 1,3-Diaminopropane + 4-Aminobutyraldehyde + Reduced acceptor (R01915)

## Pathways
- Arginine and proline metabolism (map00330)
- beta-Alanine metabolism (map00410)
- Metabolic pathways (map01100)

## Functional classification
- Enzymes > 1. Oxidoreductases > 1.5  Acting on the CH-NH group of donors > 1.5.99  With unknown physiological acceptors > 1.5.99.6  this ortholog

Name of this ortholog: spermidine dehydrogenase
KEGG ortholog K00316
Symbol: spdH
EC: 1.5.99.6

## Genes in model organisms
- Pseudomonas aeruginosa PAO1: spdH

## Cross-references
- GO: 0050289

## References
- Dasu VV et al. Characterization and a role of Pseudomonas aeruginosa spermidine dehydrogenase in polyamine catabolism. Microbiology 152:2265-72 (2006) doi:10.1099/mic.0.28920-0
